microRNA: hsa-miR-125a-5p
Species: Mus musculus
Database: miRTarBase
Content: experimentally tested microRNA to target interactions; genes are those of the organism named

Repressed targets with strong evidence (1):
- Lfng (LFNG O-fucosylpeptide 3-beta-N-acetylglucosaminyltransferase): Luciferase reporter assay; PMID 23484856

Weak evidence from HITS-CLIP聽, PMID 24038734 (3):
- Tnfrsf10b (tumor necrosis factor receptor superfamily, member 10b)
- Cd59a (CD59a antigen)
- Wars1 (tryptophanyl-tRNA synthetase1)
